Sec22b (MGI:MGI:1338759)
Organism: Mus musculus
Type: Gene Ontology causal activity model

Annotated activities:
- Sec22b acts causally upstream of or within endoplasmic reticulum to Golgi vesicle-mediated transport [author statement supported by traceable reference: PMID 12361953]
- Sec22b acts causally upstream of or within vesicle-mediated transport [direct assay: PMID 9094723]
Other statements:
- Sec22b (located in Golgi membrane) [direct assay: PMID 11042173]
- Sec22b (located in endoplasmic reticulum membrane) [direct assay: PMID 9094723]